Organism: Mycobacterium vanbaalenii PYR-1
Source: RegPrecise 3
Regulator type: Transcription factor
Regulation mode: repressor
Size: 4 genes in 2 operons
Method: comparative genomics reconstruction; positions are relative to the first gene's start codon

Regulated operons:
- nrdH-nrdI-nrdE. Sites: TCAGAACATCTTGTAG at -247 (score 4.6); ACACTAGGTGTAGTGT at -215 (score 5.2); CCCCAAGATGTAGGGG at -182 (score 4.5). Genes: nrdH (Mvan_2040): Glutaredoxin-like protein NrdH, required for reduction of Ribonucleotide reductase class Ib; nrdI (Mvan_2041): Ribonucleotide reduction protein NrdI; nrdE (Mvan_2042): Ribonucleotide reductase of class Ib (aerobic), alpha subunit (EC 1.17.4.1).
- nrdF. Sites: CCACTACATCTCGTAT at -109 (score 5); ACACCAGTTGTAGTGT at -77 (score 4.9). Genes: nrdF (Mvan_2060): Ribonucleotide reductase of class Ib (aerobic), beta subunit (EC 1.17.4.1).

Regulon: NrdR regulon
Biological process: Deoxyribonucleotide biosynthesis
Effector: Deoxyribonucleotides
Regulator family: NrdR
Regulator locus tag: Mvan_2443
Regulog: NrdR - Mycobacteriaceae
